L-valine biosynthesis in Sinorhizobium fredii (strain NBRC 101917 / NGR234)

Class: Amino-acid biosynthesis

Sub-pathway: L-valine from pyruvate
Step 2 of 4: Ketol-acid reductoisomerase (NADP(+)), gene ilvC (NGR_c19760), UniProt C3ME70, EC 1.1.1.86
  (2R)-2,3-dihydroxy-3-methylbutanoate + NADP(+) = (2S)-2-acetolactate + NADPH + H(+) [RHEA:22068]
  (2R,3R)-2,3-dihydroxy-3-methylpentanoate + NADP(+) = (S)-2-ethyl-2-hydroxy-3-oxobutanoate + NADPH + H(+) [RHEA:13493]
  Cofactors: Mg(2+)
  Function: Involved in the biosynthesis of branched-chain amino acids (BCAA). Catalyzes an alkyl-migration followed by a ketol-acid reduction of (S)-2-acetolactate (S2AL) to yield (R)-2,3-dihydroxy-isovalerate. In the isomerase reaction, S2AL is rearranged via a Mg-dependent methyl migration to produce 3-hydroxy-3-methyl-2-ketobutyrate (HMKB). In the reductase reaction, this 2-ketoacid undergoes a metal-dependent reduction by NADPH to yield (R)-2,3-dihydroxy-isovalerate.
  Evidence for the pathway: by sequence model
Step 3 of 4: Dihydroxy-acid dehydratase, gene ilvD (NGR_c28820), UniProt C3MIR3, EC 4.2.1.9
  (2R)-2,3-dihydroxy-3-methylbutanoate => 3-methyl-2-oxobutanoate + H2O [RHEA:24809]
  (2R,3R)-2,3-dihydroxy-3-methylpentanoate => (S)-3-methyl-2-oxopentanoate + H2O [RHEA:27694]
  Cofactors: [2Fe-2S] cluster, Mg(2+)
  Evidence for the pathway: by sequence model
